Cabozantinib laurylsulfate (USAN)
KEGG drug D13256
Also called: Omcazio (TN)

Properties:
Formula: C28H24FN3O5. C12H26O4S
Exact mass: 767.3252
Mol weight: 767.90

Efficacy:
Antineoplastic, Receptor tyrosine kinase inhibitor

Diseases:
Renal cell carcinoma
Hepatocellular carcinoma
Extra-pancreatic neuroendocrine tumors

Targets:
MET
VEGFR1 (FLT1)
VEGFR2 (KDR)
VEGFR3 (FLT4)
AXL
RET
ROS1
TYRO3
MERTK
KIT (CD117)
NTRK2 (TRKB)
FLT3 (CD135)
TEK (TIE2, CD202)

Pathways of the targets:
MAPK signaling pathway (hsa04010)
Ras signaling pathway (hsa04014)
PI3K-Akt signaling pathway (hsa04151)
Pathways in cancer (hsa05200)
Renal cell carcinoma (hsa05211)
Hepatocellular carcinoma (hsa05225)

Metabolism:
Enzyme: CYP3A

Class:
Antineoplastic
DG01918  Tyrosine kinase inhibitor
DG01917  Receptor tyrosine kinase inhibitor
Metabolizing enzyme substrate
DG01633  CYP3A/CYP3A4 substrate

Classification:
Anatomical Therapeutic Chemical (ATC) classification > L ANTINEOPLASTIC AND IMMUNOMODULATING AGENTS > L01 ANTINEOPLASTIC AGENTS > L01E PROTEIN KINASE INHIBITORS > L01EX Other protein kinase inhibitors > L01EX07 Cabozantinib
Drug groups > Antineoplastic > DG01918  Tyrosine kinase inhibitor > DG01917  Receptor tyrosine kinase inhibitor > DG01670  Cabozantinib
Drug groups > Metabolizing enzyme substrate > DG01633  CYP3A/CYP3A4 substrate > DG01670  Cabozantinib
Target-based classification of drugs > Protein kinases > Receptor tyrosine kinases (RTK) > INSR family > ROS1
Target-based classification of drugs > Protein kinases > Receptor tyrosine kinases (RTK) > PDGFR family > KIT (CD117)
Target-based classification of drugs > Protein kinases > Receptor tyrosine kinases (RTK) > PDGFR family > FLT3 (CD135)
Target-based classification of drugs > Protein kinases > Receptor tyrosine kinases (RTK) > VEGFR family > VEGFR1 (FLT1)
Target-based classification of drugs > Protein kinases > Receptor tyrosine kinases (RTK) > VEGFR family > VEGFR2 (KDR)
Target-based classification of drugs > Protein kinases > Receptor tyrosine kinases (RTK) > VEGFR family > VEGFR3 (FLT4)
Target-based classification of drugs > Protein kinases > Receptor tyrosine kinases (RTK) > MET family > MET
Target-based classification of drugs > Protein kinases > Receptor tyrosine kinases (RTK) > TRK family > NTRK2 (TRKB)
Target-based classification of drugs > Protein kinases > Receptor tyrosine kinases (RTK) > AXL family > AXL
Target-based classification of drugs > Protein kinases > Receptor tyrosine kinases (RTK) > AXL family > TYRO3
Target-based classification of drugs > Protein kinases > Receptor tyrosine kinases (RTK) > AXL family > MERTK
Target-based classification of drugs > Protein kinases > Receptor tyrosine kinases (RTK) > TIE family > TEK (TIE2, CD202)
Target-based classification of drugs > Protein kinases > Receptor tyrosine kinases (RTK) > RET family > RET
Drug metabolizing enzymes and transporters [br08309.html] > Drug metabolizing enzymes

Comment:
Treatment of patients with advanced renal cell carcinoma
ATC code: L01EX07
Chemical structure group: DG01670
Product (DG01670): D10095<JP/US> D13256<US>

Cross-references:
CAS: 3052225-77-8
PubChem: 527701159
